Curated chemical-gene interactions, Comparative Toxicogenomics Database (part 51 of 110)
Organism: Homo sapiens

- [NOG protein co-treated with Valproic Acid co-treated with the compound co-treated with 4-(5-benzo(1,3)dioxol-5-yl-4-pyridin-2-yl-1H-imidazol-2-yl)benzamide] results in increased expression of LINC00342 mRNA (PMID 27188386)
- [NOG protein co-treated with trichostatin A co-treated with the compound co-treated with 4-(5-benzo(1,3)dioxol-5-yl-4-pyridin-2-yl-1H-imidazol-2-yl)benzamide] results in decreased expression of LINC00467 mRNA (PMID 27188386)
- [NOG protein co-treated with Panobinostat co-treated with the compound co-treated with 4-(5-benzo(1,3)dioxol-5-yl-4-pyridin-2-yl-1H-imidazol-2-yl)benzamide] results in increased expression of LINC00472 mRNA (PMID 27188386)
- [NOG protein co-treated with Phenylmercuric Acetate co-treated with the compound co-treated with 4-(5-benzo(1,3)dioxol-5-yl-4-pyridin-2-yl-1H-imidazol-2-yl)benzamide] results in increased expression of LINC00472 mRNA (PMID 27188386)
- [NOG protein co-treated with Valproic Acid co-treated with the compound co-treated with 4-(5-benzo(1,3)dioxol-5-yl-4-pyridin-2-yl-1H-imidazol-2-yl)benzamide] results in increased expression of LINC00472 mRNA (PMID 27188386)
- [NOG protein co-treated with belinostat co-treated with the compound co-treated with 4-(5-benzo(1,3)dioxol-5-yl-4-pyridin-2-yl-1H-imidazol-2-yl)benzamide] results in increased expression of LINC00491 mRNA (PMID 27188386)
- [NOG protein co-treated with entinostat co-treated with the compound co-treated with 4-(5-benzo(1,3)dioxol-5-yl-4-pyridin-2-yl-1H-imidazol-2-yl)benzamide] results in increased expression of LINC00491 mRNA (PMID 27188386)
- [NOG protein co-treated with Panobinostat co-treated with the compound co-treated with 4-(5-benzo(1,3)dioxol-5-yl-4-pyridin-2-yl-1H-imidazol-2-yl)benzamide] results in increased expression of LINC00491 mRNA (PMID 27188386)
- [NOG protein co-treated with Valproic Acid co-treated with the compound co-treated with 4-(5-benzo(1,3)dioxol-5-yl-4-pyridin-2-yl-1H-imidazol-2-yl)benzamide] results in increased expression of LINC00491 mRNA (PMID 27188386)
- [NOG protein co-treated with Vorinostat co-treated with the compound co-treated with 4-(5-benzo(1,3)dioxol-5-yl-4-pyridin-2-yl-1H-imidazol-2-yl)benzamide] results in increased expression of LINC00491 mRNA (PMID 27188386)
- [NOG protein co-treated with entinostat co-treated with the compound co-treated with 4-(5-benzo(1,3)dioxol-5-yl-4-pyridin-2-yl-1H-imidazol-2-yl)benzamide] results in decreased expression of LINC00515 mRNA (PMID 27188386)
- [NOG protein co-treated with Panobinostat co-treated with the compound co-treated with 4-(5-benzo(1,3)dioxol-5-yl-4-pyridin-2-yl-1H-imidazol-2-yl)benzamide] results in decreased expression of LINC00515 mRNA (PMID 27188386)
- [NOG protein co-treated with Phenylmercuric Acetate co-treated with the compound co-treated with 4-(5-benzo(1,3)dioxol-5-yl-4-pyridin-2-yl-1H-imidazol-2-yl)benzamide] results in decreased expression of LINC00515 mRNA (PMID 27188386)
- [NOG protein co-treated with trichostatin A co-treated with the compound co-treated with 4-(5-benzo(1,3)dioxol-5-yl-4-pyridin-2-yl-1H-imidazol-2-yl)benzamide] results in decreased expression of LINC00515 mRNA (PMID 27188386)
- [NOG protein co-treated with Valproic Acid co-treated with the compound co-treated with 4-(5-benzo(1,3)dioxol-5-yl-4-pyridin-2-yl-1H-imidazol-2-yl)benzamide] results in decreased expression of LINC00515 mRNA (PMID 27188386)
- [NOG protein co-treated with Phenylmercuric Acetate co-treated with the compound co-treated with 4-(5-benzo(1,3)dioxol-5-yl-4-pyridin-2-yl-1H-imidazol-2-yl)benzamide] results in decreased expression of LINC00526 mRNA (PMID 27188386)
- [NOG protein co-treated with Valproic Acid co-treated with the compound co-treated with 4-(5-benzo(1,3)dioxol-5-yl-4-pyridin-2-yl-1H-imidazol-2-yl)benzamide] results in increased expression of LINC00537 mRNA (PMID 27188386)
- [NOG protein co-treated with Valproic Acid co-treated with the compound co-treated with 4-(5-benzo(1,3)dioxol-5-yl-4-pyridin-2-yl-1H-imidazol-2-yl)benzamide] results in increased expression of LINC00540 mRNA (PMID 27188386)
- [NOG protein co-treated with Phenylmercuric Acetate co-treated with the compound co-treated with 4-(5-benzo(1,3)dioxol-5-yl-4-pyridin-2-yl-1H-imidazol-2-yl)benzamide] results in increased expression of LINC00597 mRNA (PMID 27188386)
- [NOG protein co-treated with Valproic Acid co-treated with the compound co-treated with 4-(5-benzo(1,3)dioxol-5-yl-4-pyridin-2-yl-1H-imidazol-2-yl)benzamide] results in increased expression of LINC00597 mRNA (PMID 27188386)
- [NOG protein co-treated with Phenylmercuric Acetate co-treated with the compound co-treated with 4-(5-benzo(1,3)dioxol-5-yl-4-pyridin-2-yl-1H-imidazol-2-yl)benzamide] results in decreased expression of LINC00623 mRNA (PMID 27188386)
- [NOG protein co-treated with trichostatin A co-treated with the compound co-treated with 4-(5-benzo(1,3)dioxol-5-yl-4-pyridin-2-yl-1H-imidazol-2-yl)benzamide] results in decreased expression of LINC00623 mRNA (PMID 27188386)
- [NOG protein co-treated with Valproic Acid co-treated with the compound co-treated with 4-(5-benzo(1,3)dioxol-5-yl-4-pyridin-2-yl-1H-imidazol-2-yl)benzamide] results in decreased expression of LINC00623 mRNA (PMID 27188386)
- [NOG protein co-treated with Valproic Acid co-treated with the compound co-treated with 4-(5-benzo(1,3)dioxol-5-yl-4-pyridin-2-yl-1H-imidazol-2-yl)benzamide] results in increased expression of LINC00632 mRNA (PMID 27188386)
- [NOG protein co-treated with Valproic Acid co-treated with the compound co-treated with 4-(5-benzo(1,3)dioxol-5-yl-4-pyridin-2-yl-1H-imidazol-2-yl)benzamide] results in increased expression of LINC00645 mRNA (PMID 27188386)
- [NOG protein co-treated with entinostat co-treated with the compound co-treated with 4-(5-benzo(1,3)dioxol-5-yl-4-pyridin-2-yl-1H-imidazol-2-yl)benzamide] results in decreased expression of LINC00648 mRNA (PMID 27188386)
- [NOG protein co-treated with mercuric bromide co-treated with the compound co-treated with 4-(5-benzo(1,3)dioxol-5-yl-4-pyridin-2-yl-1H-imidazol-2-yl)benzamide] results in decreased expression of LINC00648 mRNA (PMID 27188386)
- [NOG protein co-treated with p-Chloromercuribenzoic Acid co-treated with the compound co-treated with 4-(5-benzo(1,3)dioxol-5-yl-4-pyridin-2-yl-1H-imidazol-2-yl)benzamide] results in decreased expression of LINC00648 mRNA (PMID 27188386)
- [NOG protein co-treated with Vorinostat co-treated with the compound co-treated with 4-(5-benzo(1,3)dioxol-5-yl-4-pyridin-2-yl-1H-imidazol-2-yl)benzamide] results in increased expression of LINC00648 mRNA (PMID 27188386)
- [NOG protein co-treated with Valproic Acid co-treated with the compound co-treated with 4-(5-benzo(1,3)dioxol-5-yl-4-pyridin-2-yl-1H-imidazol-2-yl)benzamide] results in increased expression of LINC00662 mRNA (PMID 27188386)
- [NOG protein co-treated with Phenylmercuric Acetate co-treated with the compound co-treated with 4-(5-benzo(1,3)dioxol-5-yl-4-pyridin-2-yl-1H-imidazol-2-yl)benzamide] results in decreased expression of LINC00663 mRNA (PMID 27188386)
- [NOG protein co-treated with Valproic Acid co-treated with the compound co-treated with 4-(5-benzo(1,3)dioxol-5-yl-4-pyridin-2-yl-1H-imidazol-2-yl)benzamide] results in decreased expression of LINC00663 mRNA (PMID 27188386)
- [NOG protein co-treated with p-Chloromercuribenzoic Acid co-treated with the compound co-treated with 4-(5-benzo(1,3)dioxol-5-yl-4-pyridin-2-yl-1H-imidazol-2-yl)benzamide] results in decreased expression of LINC00664 mRNA (PMID 27188386)
- [NOG protein co-treated with Phenylmercuric Acetate co-treated with the compound co-treated with 4-(5-benzo(1,3)dioxol-5-yl-4-pyridin-2-yl-1H-imidazol-2-yl)benzamide] results in decreased expression of LINC00664 mRNA (PMID 27188386)
- [NOG protein co-treated with trichostatin A co-treated with the compound co-treated with 4-(5-benzo(1,3)dioxol-5-yl-4-pyridin-2-yl-1H-imidazol-2-yl)benzamide] results in increased expression of LINC00673 mRNA (PMID 27188386)
- [NOG protein co-treated with belinostat co-treated with the compound co-treated with 4-(5-benzo(1,3)dioxol-5-yl-4-pyridin-2-yl-1H-imidazol-2-yl)benzamide] results in increased expression of LINC00698 mRNA (PMID 27188386)
- [NOG protein co-treated with entinostat co-treated with the compound co-treated with 4-(5-benzo(1,3)dioxol-5-yl-4-pyridin-2-yl-1H-imidazol-2-yl)benzamide] results in increased expression of LINC00698 mRNA (PMID 27188386)
- [NOG protein co-treated with Panobinostat co-treated with the compound co-treated with 4-(5-benzo(1,3)dioxol-5-yl-4-pyridin-2-yl-1H-imidazol-2-yl)benzamide] results in increased expression of LINC00698 mRNA (PMID 27188386)
- [NOG protein co-treated with Phenylmercuric Acetate co-treated with the compound co-treated with 4-(5-benzo(1,3)dioxol-5-yl-4-pyridin-2-yl-1H-imidazol-2-yl)benzamide] results in decreased expression of LINC00847 mRNA (PMID 27188386)
- [NOG protein co-treated with trichostatin A co-treated with the compound co-treated with 4-(5-benzo(1,3)dioxol-5-yl-4-pyridin-2-yl-1H-imidazol-2-yl)benzamide] results in decreased expression of LINC00847 mRNA (PMID 27188386)
- [NOG protein co-treated with Valproic Acid co-treated with the compound co-treated with 4-(5-benzo(1,3)dioxol-5-yl-4-pyridin-2-yl-1H-imidazol-2-yl)benzamide] results in decreased expression of LINC00847 mRNA (PMID 27188386)
- [NOG protein co-treated with Valproic Acid co-treated with the compound co-treated with 4-(5-benzo(1,3)dioxol-5-yl-4-pyridin-2-yl-1H-imidazol-2-yl)benzamide] results in increased expression of LINC00900 mRNA (PMID 27188386)
- [NOG protein co-treated with Phenylmercuric Acetate co-treated with the compound co-treated with 4-(5-benzo(1,3)dioxol-5-yl-4-pyridin-2-yl-1H-imidazol-2-yl)benzamide] results in decreased expression of LINC00926 mRNA (PMID 27188386)
- [NOG protein co-treated with Valproic Acid co-treated with the compound co-treated with 4-(5-benzo(1,3)dioxol-5-yl-4-pyridin-2-yl-1H-imidazol-2-yl)benzamide] results in increased expression of LINC00942 mRNA (PMID 27188386)
- [NOG protein co-treated with p-Chloromercuribenzoic Acid co-treated with the compound co-treated with 4-(5-benzo(1,3)dioxol-5-yl-4-pyridin-2-yl-1H-imidazol-2-yl)benzamide] results in decreased expression of LINC00960 mRNA (PMID 27188386)
- [NOG protein co-treated with entinostat co-treated with the compound co-treated with 4-(5-benzo(1,3)dioxol-5-yl-4-pyridin-2-yl-1H-imidazol-2-yl)benzamide] results in increased expression of LINC00992 mRNA (PMID 27188386)
- [NOG protein co-treated with Valproic Acid co-treated with the compound co-treated with 4-(5-benzo(1,3)dioxol-5-yl-4-pyridin-2-yl-1H-imidazol-2-yl)benzamide] results in increased expression of LINC00992 mRNA (PMID 27188386)
- [NOG protein co-treated with Valproic Acid co-treated with the compound co-treated with 4-(5-benzo(1,3)dioxol-5-yl-4-pyridin-2-yl-1H-imidazol-2-yl)benzamide] results in decreased expression of LINC00997 mRNA (PMID 27188386)
- [NOG protein co-treated with belinostat co-treated with the compound co-treated with 4-(5-benzo(1,3)dioxol-5-yl-4-pyridin-2-yl-1H-imidazol-2-yl)benzamide] results in increased expression of LINC01003 mRNA (PMID 27188386)
- [NOG protein co-treated with Panobinostat co-treated with the compound co-treated with 4-(5-benzo(1,3)dioxol-5-yl-4-pyridin-2-yl-1H-imidazol-2-yl)benzamide] results in increased expression of LINC01003 mRNA (PMID 27188386)
- [NOG protein co-treated with Phenylmercuric Acetate co-treated with the compound co-treated with 4-(5-benzo(1,3)dioxol-5-yl-4-pyridin-2-yl-1H-imidazol-2-yl)benzamide] results in increased expression of LINC01003 mRNA (PMID 27188386)
- [NOG protein co-treated with trichostatin A co-treated with the compound co-treated with 4-(5-benzo(1,3)dioxol-5-yl-4-pyridin-2-yl-1H-imidazol-2-yl)benzamide] results in increased expression of LINC01003 mRNA (PMID 27188386)
- [NOG protein co-treated with Valproic Acid co-treated with the compound co-treated with 4-(5-benzo(1,3)dioxol-5-yl-4-pyridin-2-yl-1H-imidazol-2-yl)benzamide] results in increased expression of LINC01003 mRNA (PMID 27188386)
- [NOG protein co-treated with mercuric bromide co-treated with the compound co-treated with 4-(5-benzo(1,3)dioxol-5-yl-4-pyridin-2-yl-1H-imidazol-2-yl)benzamide] results in increased expression of LINC01088 mRNA (PMID 27188386)
- [NOG protein co-treated with Phenylmercuric Acetate co-treated with the compound co-treated with 4-(5-benzo(1,3)dioxol-5-yl-4-pyridin-2-yl-1H-imidazol-2-yl)benzamide] results in increased expression of LINC01088 mRNA (PMID 27188386)
- [NOG protein co-treated with Valproic Acid co-treated with the compound co-treated with 4-(5-benzo(1,3)dioxol-5-yl-4-pyridin-2-yl-1H-imidazol-2-yl)benzamide] results in increased expression of LINC01088 mRNA (PMID 27188386)
- [NOG protein co-treated with Valproic Acid co-treated with the compound co-treated with 4-(5-benzo(1,3)dioxol-5-yl-4-pyridin-2-yl-1H-imidazol-2-yl)benzamide] results in decreased expression of LINC01089 mRNA (PMID 27188386)
- [NOG protein co-treated with mercuric bromide co-treated with the compound co-treated with 4-(5-benzo(1,3)dioxol-5-yl-4-pyridin-2-yl-1H-imidazol-2-yl)benzamide] results in increased expression of LINC01128 mRNA (PMID 27188386)
- [NOG protein co-treated with Phenylmercuric Acetate co-treated with the compound co-treated with 4-(5-benzo(1,3)dioxol-5-yl-4-pyridin-2-yl-1H-imidazol-2-yl)benzamide] results in increased expression of LINC01128 mRNA (PMID 27188386)
- [NOG protein co-treated with trichostatin A co-treated with the compound co-treated with 4-(5-benzo(1,3)dioxol-5-yl-4-pyridin-2-yl-1H-imidazol-2-yl)benzamide] results in increased expression of LINC01128 mRNA (PMID 27188386)
- [NOG protein co-treated with Valproic Acid co-treated with the compound co-treated with 4-(5-benzo(1,3)dioxol-5-yl-4-pyridin-2-yl-1H-imidazol-2-yl)benzamide] results in increased expression of LINC01128 mRNA (PMID 27188386)
- [NOG protein co-treated with Vorinostat co-treated with the compound co-treated with 4-(5-benzo(1,3)dioxol-5-yl-4-pyridin-2-yl-1H-imidazol-2-yl)benzamide] results in increased expression of LINC01128 mRNA (PMID 27188386)
- [NOG protein co-treated with mercuric bromide co-treated with the compound co-treated with 4-(5-benzo(1,3)dioxol-5-yl-4-pyridin-2-yl-1H-imidazol-2-yl)benzamide] results in decreased expression of LINC01138 mRNA (PMID 27188386)
- [NOG protein co-treated with p-Chloromercuribenzoic Acid co-treated with the compound co-treated with 4-(5-benzo(1,3)dioxol-5-yl-4-pyridin-2-yl-1H-imidazol-2-yl)benzamide] results in decreased expression of LINC01138 mRNA (PMID 27188386)
- [NOG protein co-treated with Valproic Acid co-treated with the compound co-treated with 4-(5-benzo(1,3)dioxol-5-yl-4-pyridin-2-yl-1H-imidazol-2-yl)benzamide] results in decreased expression of LINC01138 mRNA (PMID 27188386)
- [NOG protein co-treated with Phenylmercuric Acetate co-treated with the compound co-treated with 4-(5-benzo(1,3)dioxol-5-yl-4-pyridin-2-yl-1H-imidazol-2-yl)benzamide] results in increased expression of LINC01139 mRNA (PMID 27188386)
- [NOG protein co-treated with Valproic Acid co-treated with the compound co-treated with 4-(5-benzo(1,3)dioxol-5-yl-4-pyridin-2-yl-1H-imidazol-2-yl)benzamide] results in increased expression of LINC01139 mRNA (PMID 27188386)
- [NOG protein co-treated with Vorinostat co-treated with the compound co-treated with 4-(5-benzo(1,3)dioxol-5-yl-4-pyridin-2-yl-1H-imidazol-2-yl)benzamide] results in increased expression of LINC01139 mRNA (PMID 27188386)
- [NOG protein co-treated with Phenylmercuric Acetate co-treated with the compound co-treated with 4-(5-benzo(1,3)dioxol-5-yl-4-pyridin-2-yl-1H-imidazol-2-yl)benzamide] results in increased expression of LINC01208 mRNA (PMID 27188386)
- [NOG protein co-treated with Valproic Acid co-treated with the compound co-treated with 4-(5-benzo(1,3)dioxol-5-yl-4-pyridin-2-yl-1H-imidazol-2-yl)benzamide] results in increased expression of LINC01208 mRNA (PMID 27188386)
- [NOG protein co-treated with p-Chloromercuribenzoic Acid co-treated with the compound co-treated with 4-(5-benzo(1,3)dioxol-5-yl-4-pyridin-2-yl-1H-imidazol-2-yl)benzamide] results in increased expression of LINC01234 mRNA (PMID 27188386)
- [NOG protein co-treated with Phenylmercuric Acetate co-treated with the compound co-treated with 4-(5-benzo(1,3)dioxol-5-yl-4-pyridin-2-yl-1H-imidazol-2-yl)benzamide] results in decreased expression of LINC01234 mRNA (PMID 27188386)
- [NOG protein co-treated with entinostat co-treated with the compound co-treated with 4-(5-benzo(1,3)dioxol-5-yl-4-pyridin-2-yl-1H-imidazol-2-yl)benzamide] results in increased expression of LINC01503 mRNA (PMID 27188386)
- [NOG protein co-treated with Valproic Acid co-treated with the compound co-treated with 4-(5-benzo(1,3)dioxol-5-yl-4-pyridin-2-yl-1H-imidazol-2-yl)benzamide] results in increased expression of LINC01549 mRNA (PMID 27188386)
- [NOG protein co-treated with Phenylmercuric Acetate co-treated with the compound co-treated with 4-(5-benzo(1,3)dioxol-5-yl-4-pyridin-2-yl-1H-imidazol-2-yl)benzamide] results in decreased expression of LINC01560 mRNA (PMID 27188386)
- [NOG protein co-treated with Phenylmercuric Acetate co-treated with the compound co-treated with 4-(5-benzo(1,3)dioxol-5-yl-4-pyridin-2-yl-1H-imidazol-2-yl)benzamide] results in increased expression of LINC01963 mRNA (PMID 27188386)
- [NOG protein co-treated with Valproic Acid co-treated with the compound co-treated with 4-(5-benzo(1,3)dioxol-5-yl-4-pyridin-2-yl-1H-imidazol-2-yl)benzamide] results in increased expression of LINC01963 mRNA (PMID 27188386)
- [NOG protein co-treated with Phenylmercuric Acetate co-treated with the compound co-treated with 4-(5-benzo(1,3)dioxol-5-yl-4-pyridin-2-yl-1H-imidazol-2-yl)benzamide] results in decreased expression of LINC02210 mRNA (PMID 27188386)
- [NOG protein co-treated with trichostatin A co-treated with the compound co-treated with 4-(5-benzo(1,3)dioxol-5-yl-4-pyridin-2-yl-1H-imidazol-2-yl)benzamide] results in decreased expression of LINC02210 mRNA (PMID 27188386)
- [NOG protein co-treated with Valproic Acid co-treated with the compound co-treated with 4-(5-benzo(1,3)dioxol-5-yl-4-pyridin-2-yl-1H-imidazol-2-yl)benzamide] results in decreased expression of LINC02210 mRNA (PMID 27188386)
- [NOG protein co-treated with mercuric bromide co-treated with the compound co-treated with 4-(5-benzo(1,3)dioxol-5-yl-4-pyridin-2-yl-1H-imidazol-2-yl)benzamide] results in increased expression of LINC-PINT mRNA (PMID 27188386)
- [NOG protein co-treated with p-Chloromercuribenzoic Acid co-treated with the compound co-treated with 4-(5-benzo(1,3)dioxol-5-yl-4-pyridin-2-yl-1H-imidazol-2-yl)benzamide] results in increased expression of LINC-PINT mRNA (PMID 27188386)
- [NOG protein co-treated with Phenylmercuric Acetate co-treated with the compound co-treated with 4-(5-benzo(1,3)dioxol-5-yl-4-pyridin-2-yl-1H-imidazol-2-yl)benzamide] results in increased expression of LINC-PINT mRNA (PMID 27188386)
- [NOG protein co-treated with Phenylmercuric Acetate co-treated with the compound co-treated with 4-(5-benzo(1,3)dioxol-5-yl-4-pyridin-2-yl-1H-imidazol-2-yl)benzamide] results in decreased expression of LINGO1 mRNA (PMID 27188386)
- [NOG protein co-treated with Panobinostat co-treated with the compound co-treated with 4-(5-benzo(1,3)dioxol-5-yl-4-pyridin-2-yl-1H-imidazol-2-yl)benzamide] results in increased expression of LINGO2 mRNA (PMID 27188386)
- [NOG protein co-treated with Valproic Acid co-treated with the compound co-treated with 4-(5-benzo(1,3)dioxol-5-yl-4-pyridin-2-yl-1H-imidazol-2-yl)benzamide] results in increased expression of LINGO2 mRNA (PMID 27188386)
- [NOG protein co-treated with Vorinostat co-treated with the compound co-treated with 4-(5-benzo(1,3)dioxol-5-yl-4-pyridin-2-yl-1H-imidazol-2-yl)benzamide] results in increased expression of LINGO2 mRNA (PMID 27188386)
- [NOG protein co-treated with Valproic Acid co-treated with the compound co-treated with 4-(5-benzo(1,3)dioxol-5-yl-4-pyridin-2-yl-1H-imidazol-2-yl)benzamide] results in increased expression of LIPA mRNA (PMID 27188386)
- the compound inhibits the reaction [nuciferine inhibits the reaction [Palmitic Acid results in decreased expression of LIPE mRNA]] (PMID 35565866)
- [NOG protein co-treated with belinostat co-treated with the compound co-treated with 4-(5-benzo(1,3)dioxol-5-yl-4-pyridin-2-yl-1H-imidazol-2-yl)benzamide] results in decreased expression of LIPG mRNA (PMID 27188386)
- [NOG protein co-treated with Phenylmercuric Acetate co-treated with the compound co-treated with 4-(5-benzo(1,3)dioxol-5-yl-4-pyridin-2-yl-1H-imidazol-2-yl)benzamide] results in increased expression of LIPH mRNA (PMID 27188386)
- [NOG protein co-treated with entinostat co-treated with the compound co-treated with 4-(5-benzo(1,3)dioxol-5-yl-4-pyridin-2-yl-1H-imidazol-2-yl)benzamide] results in increased expression of LITAF mRNA (PMID 27188386)
- [NOG protein co-treated with methylmercuric chloride co-treated with the compound co-treated with 4-(5-benzo(1,3)dioxol-5-yl-4-pyridin-2-yl-1H-imidazol-2-yl)benzamide] results in increased expression of LITAF mRNA (PMID 27188386)
- [NOG protein co-treated with trichostatin A co-treated with the compound co-treated with 4-(5-benzo(1,3)dioxol-5-yl-4-pyridin-2-yl-1H-imidazol-2-yl)benzamide] results in increased expression of LITAF mRNA (PMID 27188386)
- [NOG protein co-treated with Valproic Acid co-treated with the compound co-treated with 4-(5-benzo(1,3)dioxol-5-yl-4-pyridin-2-yl-1H-imidazol-2-yl)benzamide] results in increased expression of LITAF mRNA (PMID 27188386)
- [NOG protein co-treated with entinostat co-treated with the compound co-treated with 4-(5-benzo(1,3)dioxol-5-yl-4-pyridin-2-yl-1H-imidazol-2-yl)benzamide] results in decreased expression of LIX1 mRNA (PMID 27188386)
- [NOG protein co-treated with mercuric bromide co-treated with the compound co-treated with 4-(5-benzo(1,3)dioxol-5-yl-4-pyridin-2-yl-1H-imidazol-2-yl)benzamide] results in decreased expression of LIX1 mRNA (PMID 27188386)
- [NOG protein co-treated with Panobinostat co-treated with the compound co-treated with 4-(5-benzo(1,3)dioxol-5-yl-4-pyridin-2-yl-1H-imidazol-2-yl)benzamide] results in decreased expression of LIX1 mRNA (PMID 27188386)
- [NOG protein co-treated with p-Chloromercuribenzoic Acid co-treated with the compound co-treated with 4-(5-benzo(1,3)dioxol-5-yl-4-pyridin-2-yl-1H-imidazol-2-yl)benzamide] results in decreased expression of LIX1 mRNA (PMID 27188386)
- [NOG protein co-treated with trichostatin A co-treated with the compound co-treated with 4-(5-benzo(1,3)dioxol-5-yl-4-pyridin-2-yl-1H-imidazol-2-yl)benzamide] results in decreased expression of LIX1 mRNA (PMID 27188386)
- [NOG protein co-treated with Valproic Acid co-treated with the compound co-treated with 4-(5-benzo(1,3)dioxol-5-yl-4-pyridin-2-yl-1H-imidazol-2-yl)benzamide] results in decreased expression of LIX1 mRNA (PMID 27188386)
- [NOG protein co-treated with trichostatin A co-treated with the compound co-treated with 4-(5-benzo(1,3)dioxol-5-yl-4-pyridin-2-yl-1H-imidazol-2-yl)benzamide] results in decreased expression of LLGL1 mRNA (PMID 27188386)
- [NOG protein co-treated with trichostatin A co-treated with the compound co-treated with 4-(5-benzo(1,3)dioxol-5-yl-4-pyridin-2-yl-1H-imidazol-2-yl)benzamide] results in decreased expression of LLGL2 mRNA (PMID 27188386)
- [NOG protein co-treated with Valproic Acid co-treated with the compound co-treated with 4-(5-benzo(1,3)dioxol-5-yl-4-pyridin-2-yl-1H-imidazol-2-yl)benzamide] results in decreased expression of LLGL2 mRNA (PMID 27188386)
- [NOG protein co-treated with Vorinostat co-treated with the compound co-treated with 4-(5-benzo(1,3)dioxol-5-yl-4-pyridin-2-yl-1H-imidazol-2-yl)benzamide] results in decreased expression of LLGL2 mRNA (PMID 27188386)
- [NOG protein co-treated with entinostat co-treated with the compound co-treated with 4-(5-benzo(1,3)dioxol-5-yl-4-pyridin-2-yl-1H-imidazol-2-yl)benzamide] results in decreased expression of LMAN1 mRNA (PMID 27188386)
- [NOG protein co-treated with mercuric bromide co-treated with the compound co-treated with 4-(5-benzo(1,3)dioxol-5-yl-4-pyridin-2-yl-1H-imidazol-2-yl)benzamide] results in decreased expression of LMAN1 mRNA (PMID 27188386)
- [NOG protein co-treated with Panobinostat co-treated with the compound co-treated with 4-(5-benzo(1,3)dioxol-5-yl-4-pyridin-2-yl-1H-imidazol-2-yl)benzamide] results in decreased expression of LMAN1 mRNA (PMID 27188386)
- [NOG protein co-treated with Phenylmercuric Acetate co-treated with the compound co-treated with 4-(5-benzo(1,3)dioxol-5-yl-4-pyridin-2-yl-1H-imidazol-2-yl)benzamide] results in decreased expression of LMAN1 mRNA (PMID 27188386)
- [NOG protein co-treated with trichostatin A co-treated with the compound co-treated with 4-(5-benzo(1,3)dioxol-5-yl-4-pyridin-2-yl-1H-imidazol-2-yl)benzamide] results in decreased expression of LMAN1 mRNA (PMID 27188386)
- [NOG protein co-treated with Valproic Acid co-treated with the compound co-treated with 4-(5-benzo(1,3)dioxol-5-yl-4-pyridin-2-yl-1H-imidazol-2-yl)benzamide] results in decreased expression of LMAN1 mRNA (PMID 27188386)
- [NOG protein co-treated with Phenylmercuric Acetate co-treated with the compound co-treated with 4-(5-benzo(1,3)dioxol-5-yl-4-pyridin-2-yl-1H-imidazol-2-yl)benzamide] results in increased expression of LMBRD1 mRNA (PMID 27188386)
- [NOG protein co-treated with p-Chloromercuribenzoic Acid co-treated with the compound co-treated with 4-(5-benzo(1,3)dioxol-5-yl-4-pyridin-2-yl-1H-imidazol-2-yl)benzamide] results in decreased expression of LMF1 mRNA (PMID 27188386)
- [NOG protein co-treated with Vorinostat co-treated with the compound co-treated with 4-(5-benzo(1,3)dioxol-5-yl-4-pyridin-2-yl-1H-imidazol-2-yl)benzamide] results in increased expression of LMF1 mRNA (PMID 27188386)
- [NOG protein co-treated with p-Chloromercuribenzoic Acid co-treated with the compound co-treated with 4-(5-benzo(1,3)dioxol-5-yl-4-pyridin-2-yl-1H-imidazol-2-yl)benzamide] results in decreased expression of LMLN mRNA (PMID 27188386)
- [NOG protein co-treated with mercuric bromide co-treated with the compound co-treated with 4-(5-benzo(1,3)dioxol-5-yl-4-pyridin-2-yl-1H-imidazol-2-yl)benzamide] results in increased expression of LMNA mRNA (PMID 27188386)
- [NOG protein co-treated with Phenylmercuric Acetate co-treated with the compound co-treated with 4-(5-benzo(1,3)dioxol-5-yl-4-pyridin-2-yl-1H-imidazol-2-yl)benzamide] results in increased expression of LMNA mRNA (PMID 27188386)
- [NOG protein co-treated with mercuric bromide co-treated with the compound co-treated with 4-(5-benzo(1,3)dioxol-5-yl-4-pyridin-2-yl-1H-imidazol-2-yl)benzamide] results in decreased expression of LMO1 mRNA (PMID 27188386)
- [NOG protein co-treated with p-Chloromercuribenzoic Acid co-treated with the compound co-treated with 4-(5-benzo(1,3)dioxol-5-yl-4-pyridin-2-yl-1H-imidazol-2-yl)benzamide] results in decreased expression of LMO1 mRNA (PMID 27188386)
- [NOG protein co-treated with Phenylmercuric Acetate co-treated with the compound co-treated with 4-(5-benzo(1,3)dioxol-5-yl-4-pyridin-2-yl-1H-imidazol-2-yl)benzamide] results in decreased expression of LMO1 mRNA (PMID 27188386)
- [NOG protein co-treated with Valproic Acid co-treated with the compound co-treated with 4-(5-benzo(1,3)dioxol-5-yl-4-pyridin-2-yl-1H-imidazol-2-yl)benzamide] results in decreased expression of LMO1 mRNA (PMID 27188386)
- [NOG protein co-treated with belinostat co-treated with the compound co-treated with 4-(5-benzo(1,3)dioxol-5-yl-4-pyridin-2-yl-1H-imidazol-2-yl)benzamide] results in decreased expression of LMO2 mRNA (PMID 27188386)
- [NOG protein co-treated with Panobinostat co-treated with the compound co-treated with 4-(5-benzo(1,3)dioxol-5-yl-4-pyridin-2-yl-1H-imidazol-2-yl)benzamide] results in decreased expression of LMO2 mRNA (PMID 27188386)
- [NOG protein co-treated with Phenylmercuric Acetate co-treated with the compound co-treated with 4-(5-benzo(1,3)dioxol-5-yl-4-pyridin-2-yl-1H-imidazol-2-yl)benzamide] results in decreased expression of LMO2 mRNA (PMID 27188386)
- [NOG protein co-treated with belinostat co-treated with the compound co-treated with 4-(5-benzo(1,3)dioxol-5-yl-4-pyridin-2-yl-1H-imidazol-2-yl)benzamide] results in decreased expression of LMO3 mRNA (PMID 27188386)
- [NOG protein co-treated with entinostat co-treated with the compound co-treated with 4-(5-benzo(1,3)dioxol-5-yl-4-pyridin-2-yl-1H-imidazol-2-yl)benzamide] results in decreased expression of LMO3 mRNA (PMID 27188386)
- [NOG protein co-treated with mercuric bromide co-treated with the compound co-treated with 4-(5-benzo(1,3)dioxol-5-yl-4-pyridin-2-yl-1H-imidazol-2-yl)benzamide] results in decreased expression of LMO3 mRNA (PMID 27188386)
- [NOG protein co-treated with Panobinostat co-treated with the compound co-treated with 4-(5-benzo(1,3)dioxol-5-yl-4-pyridin-2-yl-1H-imidazol-2-yl)benzamide] results in decreased expression of LMO3 mRNA (PMID 27188386)
- [NOG protein co-treated with p-Chloromercuribenzoic Acid co-treated with the compound co-treated with 4-(5-benzo(1,3)dioxol-5-yl-4-pyridin-2-yl-1H-imidazol-2-yl)benzamide] results in decreased expression of LMO3 mRNA (PMID 27188386)
- [NOG protein co-treated with Phenylmercuric Acetate co-treated with the compound co-treated with 4-(5-benzo(1,3)dioxol-5-yl-4-pyridin-2-yl-1H-imidazol-2-yl)benzamide] results in decreased expression of LMO3 mRNA (PMID 27188386)
- [NOG protein co-treated with trichostatin A co-treated with the compound co-treated with 4-(5-benzo(1,3)dioxol-5-yl-4-pyridin-2-yl-1H-imidazol-2-yl)benzamide] results in decreased expression of LMO3 mRNA (PMID 27188386)
- [NOG protein co-treated with Valproic Acid co-treated with the compound co-treated with 4-(5-benzo(1,3)dioxol-5-yl-4-pyridin-2-yl-1H-imidazol-2-yl)benzamide] results in decreased expression of LMO3 mRNA (PMID 27188386)

Compound: dorsomorphin (MeSH C516138)
